A-836339
organism not stated, Comparative Toxicogenomics Database, MeSH C540311

A-836339 binds to protein:
- HTR2C (PMID 18931146)
